spermine biosynthesis

Source: MetaCyc pathway diagram

Identifier: ARGSPECAT-PWY

Processes:
1. H+ + SAM => dAdoMet + CO2
   catalysed by: SpeD; b0120 (SpeDα, SpeDβ) (needs or is activated by Fe2+, Mg2+, pyruvate, Fe3+, Li+, Co2+, Ca2+, Al3+, Mn2+) (inhibited by 9-[6(S),9-diamino-5,6,7,8,9-pentadeoxy-β-D-ribo-nonafuranosyl]-9H-purin-6-amine, borohydride, 5'-(dimethylsulfonio)-5'-deoxyadenosine, ethylglyoxalbis(guanylhydrazone), 5'-[(3-aminopropyl)methylamino]-5'-deoxyadenosine, Zn2+, 5'-(aminoiminomethyl)amino-5'-deoxyadenosine, 9-[6(RS)-8-diamino-5,6,7,8-tetradeoxy-β-D-ribo-octofuranosyl]-9H-purin-6-amine, methylglyoxalbis(guanylhydrazone), phenylhydrazine, 5'-[(3-aminopropyl)-amino]-5'-deoxyadenosine, dAdoMet, 9-[6(RS)-C-carboxamido-5,6,7-trideoxy-β-D-ribo-octofuranosyl]-9H-purin-6-amine, spermidine, cyanoborohydride); S-adenosylmethionine decarboxylase; S-adenosylmethionine decarboxylase (S-adenosylmethionine decarboxylase, α chain, S-adenosylmethionine decarboxylase, β chain) (needs or is activated by putrescine) (inhibited by dAdoMet, methylglyoxalbis(guanylhydrazone), brocresine, semicarbazide)
2. dAdoMet + spermidine => S-methyl-5'-thioadenosine + H+ + spermine
   catalysed by: spermine synthase; spermine synthase (inhibited by spermine, N-ethylmaleimide, p-chloromercuribenzoate, putrescine, S-methyl-5'-thioadenosine)
